Pentose phosphate pathway in Acetobacter tropicalis
Subsystem of Ankrah2021 - Genome scale metabolic model of Drosophila gut microbe Acetobacter tropicalis (BioModels MODEL2002040004), a genome-scale metabolic model of Acetobacter tropicalis. It holds 15 reactions and 17 genes.

1. Beta-D-Glucose-6-phosphate NADP+ 1-oxoreductase (G6PBDH), EC 1.1.1.49
   beta-D-Glucose 6-phosphate + Nicotinamide adenine dinucleotide phosphate ⇌ 6-phospho-D-glucono-1,5-lactone + H+ + Nicotinamide adenine dinucleotide phosphate - reduced  (cytoplasm)
   Genes: AtDm6_1149 or AtDm6_2019

2. Glucose 6-phosphate dehydrogenase (G6PDH2r), EC 1.1.1.49
   D-Glucose 6-phosphate + Nicotinamide adenine dinucleotide phosphate ⇌ 6-phospho-D-glucono-1,5-lactone + H+ + Nicotinamide adenine dinucleotide phosphate - reduced  (cytoplasm)
   Genes: AtDm6_1149 or AtDm6_2019

3. 6-phosphogluconolactonase (PGL), EC 3.1.1.31
   6-phospho-D-glucono-1,5-lactone + H2O → 6-Phospho-D-gluconate + H+  (cytoplasm)
   Genes: AtDm6_0511

4. Phosphogluconate dehydrogenase (GND), EC 1.1.1.44
   6-Phospho-D-gluconate + Nicotinamide adenine dinucleotide phosphate → CO2 + Nicotinamide adenine dinucleotide phosphate - reduced + D-Ribulose 5-phosphate  (cytoplasm)
   Genes: AtDm6_0514

5. Ribulose 5-phosphate 3-epimerase (RPE), EC 5.1.3.1
   D-Ribulose 5-phosphate ⇌ D-Xylulose 5-phosphate  (cytoplasm)
   Genes: AtDm6_0335 or AtDm6_3673

6. Transketolase (TKT1), EC 2.2.1.1
   Glyceraldehyde 3-phosphate + Sedoheptulose 7-phosphate ⇌ alpha-D-Ribose 5-phosphate + D-Xylulose 5-phosphate  (cytoplasm)
   Genes: AtDm6_1136 or AtDm6_0516

7. Ribose-5-phosphate isomerase (RPI), EC 5.3.1.6
   alpha-D-Ribose 5-phosphate ⇌ D-Ribulose 5-phosphate  (cytoplasm)
   Genes: AtDm6_0510

8. Phosphopentomutase (PPM), EC 5.4.2.2
   alpha-D-Ribose 1-phosphate ⇌ alpha-D-Ribose 5-phosphate  (cytoplasm)
   Genes: AtDm6_0659

9. Transketolase (TKT2), EC 2.2.1.1
   D-Fructose 6-phosphate + Glyceraldehyde 3-phosphate ⇌ D-Erythrose 4-phosphate + D-Xylulose 5-phosphate  (cytoplasm)
   Genes: AtDm6_1136 or AtDm6_0516

10. Transaldolase (TALA), EC 2.2.1.2
   Glyceraldehyde 3-phosphate + Sedoheptulose 7-phosphate ⇌ D-Erythrose 4-phosphate + D-Fructose 6-phosphate  (cytoplasm)
   Genes: AtDm6_0515

11. Glucose dehydrogenase (ubiquinone-8 as acceptor) (periplasm) (GLCDpp), EC 1.1.5.2
   D-Glucose [periplasm] + H2O [periplasm] + Ubiquinone-8 [cytoplasm] → D-Gluconate [periplasm] + H+ [periplasm] + Ubiquinol-8 [cytoplasm]
   Genes: AtDm6_1783 or AtDm6_0683

12. G15LACH, EC 3.1.1.17
   D-Glucono-1,5-lactone + H2O → D-Gluconate + H+  (cytoplasm)
   Genes: AtDm6_0647

13. Gluconokinase (GNK), EC 2.7.1.12
   ATP + D-Gluconate → 6-Phospho-D-gluconate + ADP + H+  (cytoplasm)
   Genes: AtDm6_0510

14. GLCND, EC 1.1.99.3
   Flavin adenine dinucleotide oxidized + D-Gluconate → 2-Dehydro-D-gluconate + Flavin adenine dinucleotide reduced  (cytoplasm)
   Genes: AtDm6_0604 or AtDm6_0605

15. Ribokinase (RBK), EC 2.7.1.15
   ATP + D-Ribose → ADP + H+ + alpha-D-Ribose 5-phosphate  (cytoplasm)
   Genes: AtDm6_0133